MNXR130019: alcohol dehydrogenase

Reaction: NADH + butan-2-one + H(+) = (2R)-butan-2-ol + NAD(+)
Mass and charge balanced.
EC numbers: 1.1.1.1 (alcohol dehydrogenase)

The same reaction in each source database:
- SABIO-RK 10763: NAD+ + R-(-)-2-Butanol = NADH + H+ + 2-Butanone
- SABIO-RK 8078: NAD+ + (R)-2-Butanol = NADH + H+ + 2-Butanone
